Relations of Homo sapiens H3C12 in Comparative Toxicogenomics Database, through Pathway Commons

H3C12 is affected by (+)-catechin [PMID 24763279]; 2,3,7,8-tetrachlorodibenzodioxine [PMID 22574217]; Copper [PMID 24690739]; Lactic Acid [PMID 30851411]; N(alpha)-methyl-L-tryptophan [PMID 31054353]; N-Nitrosopyrrolidine [PMID 32234424]; Resveratrol [PMID 23137833]; aflatoxin B1 [PMID 32234424]; all-trans-retinoic acid [PMID 7501971, 17185360, 17428788, 17761849, 17851529, 22879880 and 3 more]; amiodarone [PMID 19774075]; benzo[a]pyrene [PMID 25690898, 32234424]; berberine [PMID 27311644]; bisphenol A [PMID 29275510, 31715268]; cannabidiol [PMID 33244087]; chromium(6+) [PMID 30690063]; dexamethasone [PMID 23137833]; dioxygen [PMID 26516004]; disulfiram [PMID 24690739]; ethanol [PMID 23378141]; folic acid [PMID 23378141]; lucanthone [PMID 21148553]; methylisothiazolinone [PMID 31629900]; potassium chromate [PMID 22714537]; propanal [PMID 26079696]; silicon dioxide [PMID 25895662].
H3C12 is affected by sodium arsenite [PMID 29319823].